Retrograde neurotrophic signalling organelles and their main destinations after arrival to the cell body
The many disguises of the signalling endosome. David Villarroel‐Campos, et al. FEBS Lett. 2018 Nov;592(21):3615-3632. PMC6282995, F1

Retrograde neurotrophic signalling organelles and their main destinations after arrival to the cell body. Different types of signalling endosomes and their cellular destinations have been displayed on the top of a camera lucida trace of a mouse primary motor neuron in culture. The type of carriers and their sequential trafficking steps emerge from evidence collected using diverse experimental models, such as sensory, sympathetic, and motor neurons. Whether they are all present in every neuronal subtype is currently unknown. After being released by the target tissue, NGF and BDNF bind to TrkA (A) and TrkB (A’) respectively, triggering their phosphorylation and internalisation. TrkA‐NGF (B) and TrkB‐BDNF (B’) complexes enter the endocytic pathway and reach the early endosome, an organelle characterised by the presence of Rab5. Retrograde transport of Rab5‐positive carriers of TrkA‐NGF complex has been shown (thick arrow in B). Activated receptors are then sorted into a late endosome compartment (C), characterised by the presence of Rab7. This compartment can undergo retrograde axonal transport towards the soma, or progress along the endolysosomal route maturing into a multivesicular body (MBV; D), which contains both Rab7 and CD63. MVBs can also transport both receptor‐ligand complexes to the cell soma. In addition, autophagosomes have also been reported as retrograde carriers for TrkB‐BDNF (E). We have not included the origin of the autophagosome in the axonal tip, since it is still a matter of debate. After signalling endosomes reach the soma, there are sorted into a variety of destinations. Several lines of evidence indicate that neurotrophin receptors are delivered to somatic MVBs (F). TrkB‐BDNF in MVBs or single‐membrane vesicles can be either delivered to the plasma membrane or targeted to lysosomes for degradation (G). A subpopulation of TrkA‐NGF positive cargoes has been shown to be transported into dendrites (H), where it regulates synapse formation and maintenance. TrkA‐NGF complexes can also be recycled to the soma plasma membrane, where they might activate naïve TrkA receptors (I) and induce their recruitment to the anterograde axonal transport route in Rab11‐positive organelles (J). The activity of the endoplasmic reticulum‐resident phosphatase PTP1B is required to ensure that no activated TrkA is sorted into axons. In parallel, a pool of newly synthesised TrkA receptor is anterogradely transported in secretory vesicles characterised by the presence of Rab27, CRMP2 and Slp1 (K).

Text mining of the figure suggests these Homo sapiens genes: CD63, LAMP2, NGF, BDNF
